3 reactions in ModelSEED biochemistry, ordered through shared intermediates.

1. 5-Dehydroquinate <=> H2O + 3-Dehydroshikimate
  3-Dehydroquinate hydro-lyase, rxn02213; EC 4.2.1.10; dG'0 -1.3 +/- 0.5 kcal/mol (openTECR)
2. NADP + 3-Dehydroshikimate <=> NADPH + H+ + 3,5-didehydroshikimate
  3-dehydroshikimate dehydrogenase, rxn22448
3. 3,5-didehydroshikimate => Gallate
  RXN-12132.c, rxn22450

Name of this MetaCyc pathway: gallate biosynthesis
Classes: Aromatic Compound Biosynthesis